EC 3.4.21.83: oligopeptidase B

Other names: protease II
Class: Hydrolases (EC 3.-.-.-) > Acting on peptide bonds (peptidases) (EC 3.4.-.-) > Serine endopeptidases (EC 3.4.21.-)
Reaction catalysed:
- Hydrolysis of -Arg-|-Xaa- and -Lys-|-Xaa- bonds in oligopeptides, even when P1' residue is proline
Comments:
- Inhibited by Tos-Lys-CH2Cl.
- Belongs to peptidase family S9A.

Swiss-Prot proteins (2 in 2 organisms):
- Escherichia coli (strain K12): ptrB (P24555)
- Moraxella lacunata: ptrB (Q59536)
